Linoleic acid metabolism (pathway)

ModelSEED model template for fungi. Each reaction is followed by the functional roles that bring it into a model.

O2 + Linoleate <=> 13(S)-HPODE (rxn02590; conditional)
  requires: linoleate 13S-lipoxygenase (EC 1.13.11.12) OR arachidonate 15-lipoxygenase (EC 1.13.11.33)
Linoleate <=> (9Z,11E)-Octadecadienoic acid (rxn02591; conditional)
O2 + Linoleate <=> (9Z,12Z)-(11S)-11-Hydroperoxyoctadeca-9,12-dienoate (rxn03984; conditional)
  requires: linoleate 11-lipoxygenase (EC 1.13.11.45)
NADPH + O2 + H+ + Linoleate <=> H2O + NADP + 9(10)-EpOME (rxn04861; conditional)
  requires: unspecific monooxygenase (EC 1.14.14.1)
H2O + 9(10)-EpOME <=> 9,10-DHOA (rxn04925; conditional)
NADPH + O2 + H+ + Linoleate <=> H2O + NADP + 12(13)-EpOME (rxn04862; conditional)
  requires: unspecific monooxygenase (EC 1.14.14.1)
H2O + 12(13)-EpOME <=> 12,13-DHOA (rxn04924; conditional)
O2 + Linoleate <=> 9(S)-HPOD (rxn04863; conditional)
NAD + 13(S)-HODE <=> NADH + H+ + 13-KODE (rxn04864; gapfilling)
O2 + Linoleate <=> 8(R)-HPODE (rxn04867; conditional)
  requires: linoleate diol synthase (EC 1.13.11.44)
8(R)-HPODE <=> (7S,8S)-DiHODE (rxn04868; conditional)
  requires: linoleate diol synthase (EC 1.13.11.44)